SynGO synapse annotation of Brsk1
Organism: Rattus norvegicus
Type: Gene Ontology causal activity model
Rationale: Figure 5: overexpression of a kinase-deficient mutant of SAD-B (BRSK1), where lysine 63 was replaced with arginine, in primary cultured rat hippocampal neurons significantly increased the frequency of mEPSC whereas controls had no effect. "No significant change of its amplitude was observed by overexpression of all the constructs. In addition, no significant difference in the average rise time and decay time of mEPSC was detected (data not shown), suggesting that SAD-B may not be involved in the fusion of SVs." Figure 6: neurotransmission was significantly impaired upon expressing a polyclonal antibody against the SCR2 domain of SAD-B or a recombinant protein of SCR2. Figure 7: SAD-B is involved in control of the readily releasable pool (RRP) size. Figure 8, S7: SAD-B specifically phosphorylates RIM1 but not Munc13-1 at least in vitro. "In summary, we have demonstrated that SAD-B, a novel SV- and active zone cytomatrix-associated protein kinase, is involved in the regulation of neurotransmitter release, perhaps via phosphorylation of the active zone protein and vesicle priming factor RIM1". Experimental description: Results: "We next examined the mode of action of SAD-B at a well-characterized cholinergic synapse formed between cultured rat superior cervical ganglion (SCG) neurons"

Annotated activities:
1. activity of Brsk1 [PMID 16630837]
   part of: regulation of synaptic vesicle priming (occurs in hippocampal formation) [PMID 16630837]
2. activity of Brsk1 [PMID 16630837]
   part of: regulation of synaptic vesicle priming (occurs in cholinergic synapse (part of ganglion)) [PMID 16630837]

Gene products: Brsk1